A KEGG ortholog group

Pathways:
MAPK signaling pathway - fly (map04013)

Diseases:
Vertebral anomalies and variable endocrine and T-cell dysfunction (H02753)

Functional classification:
KEGG Orthology (KO) > Brite Hierarchies > Protein families: genetic information processing > Transcription factors
Transcription factors > Eukaryotic type > Other transcription factors > T-box

The ortholog described above: T-box protein 2
KEGG ortholog K10176
Symbol: TBX2

Genes in model organisms:
Homo sapiens (human): TBX2
Mus musculus (house mouse): Tbx2
Drosophila melanogaster (fruit fly): bi
Caenorhabditis elegans (nematode): tbx-2, tbx-7
Rattus norvegicus (rat): Tbx2
Danio rerio (zebrafish): tbx2b, tbx2a

References:
Campbell C et al. Cloning and mapping of a human gene (TBX2) sharing a highly conserved protein motif with the Drosophila omb gene. Genomics 28:255-60 (1995) PMID:8530034
Martin N et al. Physical and functional interaction between PML and TBX2 in the establishment of cellular senescence. EMBO J 31:95-109 (2012) doi:10.1038/emboj.2011.370
